# N1x-N1y:*-C2b:C1y+C8y-C1y+C8y
KEGG reaction class RC00223 (atom-type changes at the reaction centre, the different atoms and the matched atoms)

Substrate-product pairs
- Tetrahydrofolate / 5-Formiminotetrahydrofolate

Reactions
- 5-Formiminotetrahydrofolate + L-Glutamate <=> Tetrahydrofolate + N-Formimino-L-glutamate (R02287)
- 5-Formiminotetrahydrofolate + Glycine <=> Tetrahydrofolate + N-Formiminoglycine (R02729)

Pathways
- One carbon pool by folate (rn00670)
- Metabolic pathways (rn01100)

Orthologs
- glutamate formiminotransferase / 5-formyltetrahydrofolate cyclo-ligase [EC:2.1.2.5 6.3.3.2] (K00603)
- glutamate formiminotransferase / formiminotetrahydrofolate cyclodeaminase [EC:2.1.2.5 4.3.1.4] (K13990)
